# MetJ regulon

Organism: Actinobacillus pleuropneumoniae serovar 7 str. AP76
Source: RegPrecise 3
Regulator type: Transcription factor
Regulation mode: repressor
Size: 6 genes in 3 operons
Method: comparative genomics reconstruction; positions are relative to the first gene's start codon

Regulated operons:
Operon metJ
  Site: AGAAATCT-(0)-AGACGTCC at -82 (score 7.2)
  metJ (APP7_2006): S-adenosylmethionine-responsive transcriptional repressor MetJ
Operon metX
  Sites: AGAACTCT-(0)-AGACGTTT at -147 (score 7); AGACGTTT-(0)-AGACGGCT at -139 (score 7.8); AGGCGTTT-(0)-AGACGTCT at -74 (score 7.5)
  metX (APP7_0516): Homoserine O-acetyltransferase (EC 2.3.1.31)
Operon metN-metI-metQ-metQ
  Site: AGCAATCT-(0)-AGACGTCT at -62 (score 7.8)
  metN (APP7_0972): Methionine ABC transporter ATP-binding protein
  metI (APP7_0971): Methionine ABC transporter permease protein
  metQ (APP7_0970): Methionine ABC transporter substrate-binding protein
  metQ (APP7_0969): Methionine ABC transporter substrate-binding protein

Biological process: Methionine metabolism; Methionine biosynthesis
Effector: S-adenosylmethionine
Regulator family: MetJ
Regulator locus tag: APP7_2006
Regulog: MetJ - Pasteurellales
